Reaction: adenosine 3',5'-bisphosphate + NeuAc-alpha2->3Gal(6-sulfate)-beta1->4GlcNAc(6-sulfate)-beta1->3Gal(6-sulfate)-beta1->4GlcNAc 6-sulfate = 3'-phosphoadenylyl sulfate + NeuAc-alpha2->3Gal-beta1->4GlcNAc(6-sulfate)-beta1->3Gal(6-sulfate)-beta1->4GlcNAc 6-sulfate
Not balanced or not checked.

The same reaction in each source database:
- SABIO-RK: 3'-Phosphoadenylyl sulfate + NeuAc-alpha2->3Gal-beta1->4GlcNAc(6-sulfate)-beta1->3Gal(6-sulfate)-beta1->4GlcNAc 6-sulfate = Adenosine 3',5'-bisphosphate + NeuAc-alpha2->3Gal(6-sulfate)-beta1->4GlcNAc(6-sulfate)-beta1->3Gal(6-sulfate)-beta1->4GlcNAc 6-sulfate

Names: keratan sulfotransferase
EC numbers: 2.8.2.21 (keratan sulfotransferase)
Source identifiers: SABIO-RK 13791
MetaNetX MNXR132336
